Ortholog: endo-chitodextinase
KEGG ortholog K21606
Symbol: endo_I
EC: 3.2.1.202

[Functional classification]
KEGG Orthology (KO) > Not Included in Pathway or Brite > Unclassified: metabolism > Enzymes with EC numbers
Enzymes > 3. Hydrolases > 3.2  Glycosylases > 3.2.1  Glycosidases, i.e. enzymes that hydrolyse O- and S-glycosyl compounds > 3.2.1.202  endo-chitodextinase

[Cross-references]
COG: COG3325
CAZy: CBM5 GH18

[References]
Keyhani NO and Roseman S. The chitin catabolic cascade in the marine bacterium Vibrio furnissii. Molecular cloning, isolation, and characterization of a periplasmic chitodextrinase. J Biol Chem 271:33414-24 (1996) PMID:8969204
